Target: TNS4
Organism: Homo sapiens
Identifier: Q8IZW8
Protein name: Tensin-4

Regulation collected from pathway and interaction resources:
EGFR (Epidermal growth factor receptor) acts on TNS4 [DOMINO, HINT, PhosphoPoint, SPIKE; PMID 16273093, 22973453, 34591642]
ERBB3 (Receptor tyrosine-protein kinase erbB-3) acts on TNS4 [DOMINO, PhosphoPoint, SPIKE; PMID 16273093]
AR (Androgen receptor) regulates transcription of TNS4 [HTRIdb; PMID 20610535]
FOXP3 (Forkhead box protein P3) regulates transcription of TNS4 [HTRIdb; PMID 20554955]
hsa-miR-1-3p targets the mRNA of TNS4 [miRecords; PMID 15685193]
Binding partners, no direction known: PPP3CA [HINT, HuRI; PMID 33961781]

Intercellular roles and location: intracellular
NetPath pathways: Epidermal growth factor receptor (EGFR)